naringenin
Carassius auratus, Comparative Toxicogenomics Database, MeSH C005273

Naringenin results in increased activity of protein:
- ESR1 (PMID 18980245)
